prephenate dehydratase (EC 4.2.1.51): catalytic mechanism

Prephenate dehydratase (EC:4.2.1.51, PDT) catalyses the decarboxylation of prephenate to phenylpyruvate. In microorganisms it is part of the terminal pathway of phenylalanine biosynthesis. In some bacteria, e.g. E. coli PDT is part of the multi-functional P-protein that also catalyses the transformation of chorismate into prephenate (chorismate mutase), while in other bacteria it is a monofunctional enzyme.
Reference protein: Q8KBW6
Reaction: hydron (CHEBI:15378) + (1s,4s)-prephenate(2-) (CHEBI:29934) => keto-phenylpyruvate (CHEBI:18005) + water (CHEBI:15377) + carbon dioxide (CHEBI:16526)

Mechanism proposal 1 (rating 3 of 3): The decarboxylation and dehydration reactions occur in a concerted manner. The carboxylate group initiates the reaction, causing aromatisation of the ring and elimination of the hydroxide group, which abstracts a proton from Thr171. It is thought that the driving force for this reaction is the aromatisation of the substrate, but it is not clear if the pKa of the active site threonine is sufficiently modified for it to be a good proton donor. However, it is the only residue close enough in the crystal structure to be the proton donor.
Step 1. The carboxylate group initiates the reaction, resulting in the re-aromatisation of the substrate and elimination of the water molecule, with concomitant deprotonation of Thr171.
Step 2. Inferred return step to regenerate the active site threonine residue.
Chemical components: inferred reaction step, proton transfer, dehydration, decarboxylation, native state of enzyme regenerated, intramolecular elimination
References: 13C isotope effect on the reaction catalyzed by prephenate dehydratase (PMID:19948253); Structures of open (R) and close (T) states of prephenate dehydratase (PDT)—Implication of allosteric regulation by l-phenylalanine (PMID:18171624); Mutational analysis of feedback inhibition and catalytic sites of prephenate dehydratase from Corynebacterium glutamicum (PMID:14749915); X-ray structure of prephenate dehydratase from Streptococcus mutans (PMID:24610334)

Catalytic residues:
- Thr171 (Thr171 in PDB 2qmx chain A, CATH 3.40.190.10): proton acceptor, proton donor
- Phe173 (Phe173 in PDB 2qmx chain A, CATH 3.40.190.10): electrostatic stabiliser
